versiconal hemiacetal acetate reductase
Rhea reaction RHEA:35699

Enzyme classification: EC 1.1.1.353, versiconal hemiacetal acetate reductase
Equation: (S)-versiconol + NADP(+) = (2S-3S)-versiconal hemiacetal + NADPH + H(+)
Left side:
- (S)-versiconol [(S)-versiconol(1−)]: CHEBI:77947; formula C18H15O8, charge -1; SMILES O=C1c2cc([O-])cc(O)c2C(=O)c2c1cc(O)c([C@@H](CO)CCO)c2O
- NADP(+) [NADP(3−)]: CHEBI:58349; formula C21H25N7O17P3, charge -3; SMILES NC(=O)c1ccc[n+]([C@@H]2O[C@H](COP(=O)([O-])OP(=O)([O-])OC[C@H]3O[C@@H](n4cnc5c(N)ncnc54)[C@H](OP(=O)([O-])[O-])[C@@H]3O)[C@@H](O)[C@H]2O)c1
Right side:
- (2S-3S)-versiconal hemiacetal [(2S-3S)-versiconal hemiacetal(1−)]: CHEBI:77950; formula C18H13O8, charge -1; SMILES O=C1c2cc([O-])cc(O)c2C(=O)c2c1cc1c(c2O)[C@H](CCO)[C@@H](O)O1
- NADPH [NADPH(4−)]: CHEBI:57783; formula C21H26N7O17P3, charge -4; SMILES NC(=O)C1=CN([C@@H]2O[C@H](COP(=O)([O-])OP(=O)([O-])OC[C@H]3O[C@@H](n4cnc5c(N)ncnc54)[C@H](OP(=O)([O-])[O-])[C@@H]3O)[C@@H](O)[C@H]2O)C=CC1
- H(+) [hydron]: CHEBI:15378; formula H, charge 1; SMILES [H+]
Reaction SMILES (left to right): O=C1C2=C(C(=O)C3=C1C=C(O)C([C@@H](CO)CCO)=C3O)C(O)=CC([O-])=C2.NC(=O)C1=CC=C[N+]([C@@H]2O[C@H](COP(=O)([O-])OP(=O)([O-])OC[C@H]3O[C@@H](N4C=NC5=C4N=CN=C5N)[C@H](OP(=O)([O-])[O-])[C@@H]3O)[C@@H](O)[C@H]2O)=C1>>O=C1C2=C(C(=O)C3=C1/C=C1\O[C@H](O)[C@@H](CCO)\C1=C\3O)C(O)=CC([O-])=C2.NC(=O)C1=CN([C@@H]2O[C@H](COP(=O)([O-])OP(=O)([O-])OC[C@H]3O[C@@H](N4C=NC5=C4N=CN=C5N)[C@H](OP(=O)([O-])[O-])[C@@H]3O)[C@@H](O)[C@H]2O)C=CC1.[H+]
Status: approved, chemically balanced.
Gene Ontology function: GO:0102976 versiconal reductase activity
Cross-references: MetaCyc RXN-9491; KEGG R10400

Enzymes curated in Swiss-Prot (1 proteins, 1 organisms):
- Aspergillus parasiticus: vrdA, Versiconal hemiacetal acetate reductase (B9WYE6; experimental; PMID:19211038)

Literature: PMID:19211038, PMID:16349333
